3 reactions in ModelSEED biochemistry, ordered through shared intermediates.

1. rxn26317 | RXN0-5388.c | NADH + H+ + Menaquinones <=> NAD + Menaquinols | EC 1.6.5.-
2. rxn45148 | unnamed reaction | 3 H+ [inside] + Nitrate [inside] + Menaquinols [inside] <=> H2O [inside] + 2 H+ [outside] + Nitrite [inside] + Menaquinones [inside]
3. rxn47398 | unnamed reaction | NADH [inside] + 5 H+ [inside] + Menaquinones [inside] <=> NAD [inside] + 4 H+ [outside] + Menaquinols [inside]

Name of this MetaCyc pathway: nitrate reduction VIII (dissimilatory)
Classes: Nitrate Reduction; Electron Transfer; Nitrogen Compound Metabolism; Anaerobic Respiration; ; Inorganic Nutrient Metabolism; Generation of Precursor Metabolite and Energy; Degradation/Utilization/Assimilation